Possible Homo sapiens genes, matched automatically to the figure's text: SLC2A1, ME1, LDHA, HK2, MPC1, MDH1, PC, PDK4, GOT2, CPT2, IDH2, PPARA, GLS

Caption: Graphical representation of changes in gene expression encoding key enzymes involved in selected pathways of energy transformations in experimental group of rats with copper deficiency. ‘⬆’ indicates overexpression of the gene encoding the given enzyme; ‘⬇’ indicates a downexpression of the gene encoding the given enzyme; ‘-’ means there are no significant statistical changes. The graphic was made in the open-source vector graphics editor InkScape. ADP, Adenosine diphosphate; ATP, Adenosine triphosphate; CO2, Carbon dioxide; CoA, Coenzyme A; Cpt2, Carnitine Palmitoyltransferase 2; GDH, Glutamate dehydrogenase; Gls1, Kidney-type glutaminase, mitochondrial; Got2, Glutamic-Oxaloacetic Transaminase 2; Hk2, Hexokinase 2; Idh2, Isocitrate Dehydrogenase (NADP+) 1; Ldha, Lactate Dehydrogenase A; Mdh1, Malate Dehydrogenase 1; Me1, Malic Enzyme 1; Mpc1, Mitochondrial Pyruvate Carrier 1; NAD+, Nicotinamide adenine dinucleotide; NADH, Nicotinamide adenine dinucleotide, reduced form; NH4+, Amonium; Pc, Pyruvate Carboxylase; Pdk4, Pyruvate Dehydrogenase Kinase 4; Pi, Pyruvic acid; Ppara, Peroxisome Proliferator Activated Receptor Alpha; PPP, Pentose Phosphate Pathway; Slc2a1, Solute Carrier Family 2 Member 1; TCA cycle, The tricarboxylic acid cycle.
Paper: Dietary Copper Deficiency Leads to Changes in Gene Expression Indicating an Increased Demand for NADH in the Prefrontal Cortex of the Rat’s Brain. Monika Cendrowska-Pinkosz, et al. Int J Mol Sci. 2022 Jun;23(12):6706. PMC9224161, F2
Pathway figure: Dietary Copper Deficiency Leads to Changes in Gene Expression Indicating an Increased Demand for NADH in the Prefrontal Cortex of the Rat’s Brain
